Pathway figure: GNG4 Promotes Tumor Progression in Colorectal Cancer
Paper: GNG4 Promotes Tumor Progression in Colorectal Cancer. Liang Liang, et al. J Oncol. 2021;2021:9931984. PMC8536449, F9
Candidate Homo sapiens genes, from OCR of the figure and alias matching: CD19, PLEK, PI3, BAD, GAL, MTOR, NEB, MYC, CELA1

Caption: GNG4 may affect colorectal cancer progression through the PI3K/AKT signaling pathway. GNG4 is marked in red font.
